Ortholog: small nucleolar RNA SNORA14
KEGG ortholog K14916
Symbol: SNORA14, ACA14, SNR32

## Functional classification
KEGG Orthology (KO) > Brite Hierarchies > Protein families: genetic information processing > Ribosome biogenesis
KEGG Orthology (KO) > Brite Hierarchies > RNA family > Non-coding RNAs
Ribosome biogenesis > Related small nucleolar RNAs > Box H/ACA snoRNAs > SnoRNAs act as guides for pseudouridynation
Non-coding RNAs > Small nucleolar RNA

## Genes in model organisms
Homo sapiens (human): 124902573, SNORA14A, SNORA14B
Mus musculus (house mouse): Gm26397
Saccharomyces cerevisiae (budding yeast): SNR32
Rattus norvegicus (rat): Snora14b

## References
Kiss AM et al. Human box H/ACA pseudouridylation guide RNA machinery. Mol Cell Biol 24:5797-807 (2004) doi:10.1128/MCB.24.13.5797-5807.2004
Paul A et al. Bcd1p controls RNA loading of the core protein Nop58 during C/D box snoRNP biogenesis. RNA 25:496-506 (2019) doi:10.1261/rna.067967.118
